MNXR181000: 6beta-hydroxylase

Reaction: NADH + H(+) + O2 + lithocholate = 6beta-hydroxylithocholate + NAD(+) + H2O
Mass and charge balanced.
EC numbers: 1.14.13.94 (Transferred entry: 1.14.14.138)

The same reaction in each source database:
- ModelSEED rxn35627 (6beta-hydroxylase; 1.14.13.94-RXN.c.metaexp.NAD_NADH; CYP3A10; cytochrome P450 3A10/lithocholic acid 6beta-hydroxylase; lithocholate 6beta-hydroxylase; lithocholate 6beta-monooxygenase; lithocholate,NADPH:oxygen oxidoreductase (6beta-hydroxylating)): NADH + O2 + H+ + Lithocholate = H2O + NAD + Murideoxycholic acid
